MAPK signaling pathway - yeast in Rhodotorula toruloides
Subsystem of rhto, a genome-scale metabolic model of Rhodotorula toruloides. It holds 30 reactions and 13 genes.

reaction | equation | compartment | EC | gene rule | PMID
1,3-beta-glucan synthase | UDP-D-glucose [cytoplasm] -> (1->3)-beta-D-glucan [cell envelope] + H+ [cytoplasm] + UDP [cytoplasm] | several | 2.4.1.34 | (RHTO_05280 and RHTO_02657) or RHTO_05280 | -
catalase | 2 hydrogen peroxide -> 2 H2O + oxygen | cytoplasm | 1.11.1.6 | RHTO_01370 | -
catalase | 2 hydrogen peroxide -> 2 H2O + oxygen | peroxisome | 1.11.1.6 | RHTO_01370 or RHTO_02929 | -
glycerol-3-phosphate dehydrogenase (NAD) | dihydroxyacetone phosphate + H+ + NADH -> glycerol 3-phosphate + NAD | cytoplasm | 1.1.1.8 | RHTO_02273 or RHTO_08013 | -
glycerol-3-phosphate dehydrogenase (NAD) | dihydroxyacetone phosphate + H+ + NADH -> glycerol 3-phosphate + NAD | mitochondrion | 1.1.1.8 | RHTO_02273 or RHTO_08013 | -
L-lactaldehyde:NADP+ 1-oxidoreductase | H+ + methylglyoxal + NADPH -> (S)-lactaldehyde + NADP(+) | cytoplasm | 1.1.1.-, 1.1.1.21, 1.1.1.265, 1.1.1.283 | RHTO_00641 or RHTO_03406 or RHTO_03963 | -
phosphatidylinositol 4-kinase (1-16:0, 2-16:1), cell envelope | ATP + 1-phosphatidyl-1D-myo-inositol (1-16:0, 2-16:1) -> H+ + ADP + 1-phosphatidyl-1D-myo-inositol 4-phosphate (1-16:0, 2-16:1) | cell envelope | 2.7.1.67 | RHTO_02338 or RHTO_02780 or RHTO_03971 | -
PI 4-P 5-kinase (1-16:0, 2-16:1), cell envelope | ATP + 1-phosphatidyl-1D-myo-inositol 4-phosphate (1-16:0, 2-16:1) -> H+ + ADP + 1-phosphatidyl-1D-myo-inositol 4,5-bisphosphate (1-16:0, 2-16:1) | cell envelope | 2.7.1.68 | RHTO_00646 | -
phosphatidylinositol 4-kinase (1-16:1, 2-16:1), cell envelope | ATP + 1-phosphatidyl-1D-myo-inositol (1-16:1, 2-16:1) -> H+ + ADP + 1-phosphatidyl-1D-myo-inositol 4-phosphate (1-16:1, 2-16:1) | cell envelope | 2.7.1.67 | RHTO_02338 or RHTO_02780 or RHTO_03971 | -
PI 4-P 5-kinase (1-16:1, 2-16:1), cell envelope | ATP + 1-phosphatidyl-1D-myo-inositol 4-phosphate (1-16:1, 2-16:1) -> H+ + ADP + 1-phosphatidyl-1D-myo-inositol 4,5-bisphosphate (1-16:1, 2-16:1) | cell envelope | 2.7.1.68 | RHTO_00646 | -
phosphatidylinositol 4-kinase (1-18:0, 2-16:1), cell envelope | ATP + 1-phosphatidyl-1D-myo-inositol (1-18:0, 2-16:1) -> H+ + ADP + 1-phosphatidyl-1D-myo-inositol 4-phosphate (1-18:0, 2-16:1) | cell envelope | 2.7.1.67 | RHTO_02338 or RHTO_02780 or RHTO_03971 | -
PI 4-P 5-kinase (1-18:0, 2-16:1), cell envelope | ATP + 1-phosphatidyl-1D-myo-inositol 4-phosphate (1-18:0, 2-16:1) -> H+ + ADP + 1-phosphatidyl-1D-myo-inositol 4,5-bisphosphate (1-18:0, 2-16:1) | cell envelope | 2.7.1.68 | RHTO_00646 | -
phosphatidylinositol 4-kinase (1-18:1, 2-16:1), cell envelope | ATP + 1-phosphatidyl-1D-myo-inositol (1-18:1, 2-16:1) -> H+ + ADP + 1-phosphatidyl-1D-myo-inositol 4-phosphate (1-18:1, 2-16:1) | cell envelope | 2.7.1.67 | RHTO_02338 or RHTO_02780 or RHTO_03971 | -
PI 4-P 5-kinase (1-18:1, 2-16:1), cell envelope | ATP + 1-phosphatidyl-1D-myo-inositol 4-phosphate (1-18:1, 2-16:1) -> H+ + ADP + 1-phosphatidyl-1D-myo-inositol 4,5-bisphosphate (1-18:1, 2-16:1) | cell envelope | 2.7.1.68 | RHTO_00646 | -
phosphatidylinositol 4-kinase (1-16:0, 2-18:1), cell envelope | ATP + 1-phosphatidyl-1D-myo-inositol (1-16:0, 2-18:1) -> H+ + ADP + 1-phosphatidyl-1D-myo-inositol 4-phosphate (1-16:0, 2-18:1) | cell envelope | 2.7.1.67 | RHTO_02338 or RHTO_02780 or RHTO_03971 | -
PI 4-P 5-kinase (1-16:0, 2-18:1), cell envelope | ATP + 1-phosphatidyl-1D-myo-inositol 4-phosphate (1-16:0, 2-18:1) -> H+ + ADP + 1-phosphatidyl-1D-myo-inositol 4,5-bisphosphate (1-16:0, 2-18:1) | cell envelope | 2.7.1.68 | RHTO_00646 | -
phosphatidylinositol 4-kinase (1-16:1, 2-18:1), cell envelope | ATP + 1-phosphatidyl-1D-myo-inositol (1-16:1, 2-18:1) -> H+ + ADP + 1-phosphatidyl-1D-myo-inositol 4-phosphate (1-16:1, 2-18:1) | cell envelope | 2.7.1.67 | RHTO_02338 or RHTO_02780 or RHTO_03971 | -
PI 4-P 5-kinase (1-16:1, 2-18:1), cell envelope | ATP + 1-phosphatidyl-1D-myo-inositol 4-phosphate (1-16:1, 2-18:1) -> H+ + ADP + 1-phosphatidyl-1D-myo-inositol 4,5-bisphosphate (1-16:1, 2-18:1) | cell envelope | 2.7.1.68 | RHTO_00646 | -
phosphatidylinositol 4-kinase (1-18:0, 2-18:1), cell envelope | ATP + 1-phosphatidyl-1D-myo-inositol (1-18:0, 2-18:1) -> H+ + ADP + 1-phosphatidyl-1D-myo-inositol 4-phosphate (1-18:0, 2-18:1) | cell envelope | 2.7.1.67 | RHTO_02338 or RHTO_02780 or RHTO_03971 | -
PI 4-P 5-kinase (1-18:0, 2-18:1), cell envelope | ATP + 1-phosphatidyl-1D-myo-inositol 4-phosphate (1-18:0, 2-18:1) -> H+ + ADP + 1-phosphatidyl-1D-myo-inositol 4,5-bisphosphate (1-18:0, 2-18:1) | cell envelope | 2.7.1.68 | RHTO_00646 | -
phosphatidylinositol 4-kinase (1-18:1, 2-18:1), cell envelope | ATP + 1-phosphatidyl-1D-myo-inositol (1-18:1, 2-18:1) -> H+ + ADP + 1-phosphatidyl-1D-myo-inositol 4-phosphate (1-18:1, 2-18:1) | cell envelope | 2.7.1.67 | RHTO_02338 or RHTO_02780 or RHTO_03971 | -
PI 4-P 5-kinase (1-18:1, 2-18:1), cell envelope | ATP + 1-phosphatidyl-1D-myo-inositol 4-phosphate (1-18:1, 2-18:1) -> H+ + ADP + 1-phosphatidyl-1D-myo-inositol 4,5-bisphosphate (1-18:1, 2-18:1) | cell envelope | 2.7.1.68 | RHTO_00646 | -
PI 4-P 5-kinase (1-16:0, 2-16:1), nucleus | ATP + 1-phosphatidyl-1D-myo-inositol 4-phosphate (1-16:0, 2-16:1) -> ADP + H+ + 1-phosphatidyl-1D-myo-inositol 4,5-bisphosphate (1-16:0, 2-16:1) | nucleus | 2.7.1.68 | RHTO_00646 | -
PI 4-P 5-kinase (1-16:1, 2-16:1), nucleus | ATP + 1-phosphatidyl-1D-myo-inositol 4-phosphate (1-16:1, 2-16:1) -> ADP + H+ + 1-phosphatidyl-1D-myo-inositol 4,5-bisphosphate (1-16:1, 2-16:1) | nucleus | 2.7.1.68 | RHTO_00646 | -
PI 4-P 5-kinase (1-18:0, 2-16:1), nucleus | ATP + 1-phosphatidyl-1D-myo-inositol 4-phosphate (1-18:0, 2-16:1) -> ADP + H+ + 1-phosphatidyl-1D-myo-inositol 4,5-bisphosphate (1-18:0, 2-16:1) | nucleus | 2.7.1.68 | RHTO_00646 | -
PI 4-P 5-kinase (1-18:1, 2-16:1), nucleus | ATP + 1-phosphatidyl-1D-myo-inositol 4-phosphate (1-18:1, 2-16:1) -> ADP + H+ + 1-phosphatidyl-1D-myo-inositol 4,5-bisphosphate (1-18:1, 2-16:1) | nucleus | 2.7.1.68 | RHTO_00646 | -
PI 4-P 5-kinase (1-16:0, 2-18:1), nucleus | ATP + 1-phosphatidyl-1D-myo-inositol 4-phosphate (1-16:0, 2-18:1) -> ADP + H+ + 1-phosphatidyl-1D-myo-inositol 4,5-bisphosphate (1-16:0, 2-18:1) | nucleus | 2.7.1.68 | RHTO_00646 | -
PI 4-P 5-kinase (1-16:1, 2-18:1), nucleus | ATP + 1-phosphatidyl-1D-myo-inositol 4-phosphate (1-16:1, 2-18:1) -> ADP + H+ + 1-phosphatidyl-1D-myo-inositol 4,5-bisphosphate (1-16:1, 2-18:1) | nucleus | 2.7.1.68 | RHTO_00646 | -
PI 4-P 5-kinase (1-18:0, 2-18:1), nucleus | ATP + 1-phosphatidyl-1D-myo-inositol 4-phosphate (1-18:0, 2-18:1) -> ADP + H+ + 1-phosphatidyl-1D-myo-inositol 4,5-bisphosphate (1-18:0, 2-18:1) | nucleus | 2.7.1.68 | RHTO_00646 | -
PI 4-P 5-kinase (1-18:1, 2-18:1), nucleus | ATP + 1-phosphatidyl-1D-myo-inositol 4-phosphate (1-18:1, 2-18:1) -> ADP + H+ + 1-phosphatidyl-1D-myo-inositol 4,5-bisphosphate (1-18:1, 2-18:1) | nucleus | 2.7.1.68 | RHTO_00646 | -